# The MrdA/MrdB Complex for Synthesis and Positioning of Peptidoglycan (MrdAB) Family (TC 8.A.254)

Transporter Classification Database family. Class 8: Accessory Factors Involved in Transport; subclass 8.A: Auxiliary transport proteins. 1 transport systems.

8.A.254.1.1  The MrdAB (PBP2/RodA) complex for peptidoglycan synthesis and placement between the inner and outer membranes of Gram-negative bacteria (Nygaard et al. 2023). MdrA/PBP2 of 633 aas has 1 N-terminal TMS while MdrB/RodA of 370 aas has 9 TMSs in a 3 + 3 + 3 TMS arrangement.
  Example: MrdA/MrdB of E. coli
  Proteins: mrdA (P0AD65) - Peptidoglycan D,D-transpeptidase MrdA - Escherichia coli (strain K12) - 1 TMS - Cell inner membrane / Single-pass membrane protein; mrdB (P0ABG7) - Peptidoglycan glycosyltransferase MrdB - Escherichia coli (strain K12) - 9 TMS - Cell inner membrane / Multi-pass membrane protein
  Pfam: PF01098